Organism: Homo sapiens

Regulation collected from pathway and interaction resources:
UBE2L3 (Ubiquitin-conjugating enzyme E2 L3) acts on [this gene product] [ACSN, BioGRID, DIP, HINT, HPRD, Lit-BM-17, SPIKE; PMID 12820959, 15340381, 15668399, 18298802, 18997815, 17603074, 28957379, 10558980, 16142244, 10373495, 11027293, 15263005, 17131388, 17433363, 19204938, 19364824, 19591933, 19899154, 20351251, 20589759, 22350887, 23695783, 26216987, 28244869, 28924046, 29263404, 29643511, 30097011, 31492752, 32545848, 35045253, 36109631, 8576257, 9153201, 9575161, 9688277, 9990509, 11431533, 16713569]
[this gene product] ([this gene product]) inhibits [this gene product] [BioGRID, HINT, HPRD, Lit-BM-17, SIGNOR; PMID 21033666, 30361475, 10558980, 12620801, 15263005, 15331633, 17426036, 22496338, 23695783, 24273172, 26216987, 26506232, 28292943, 29263404, 30254168, 30920720, 31329371, 31492752, 35025136, 35045253, 36114200, 37707879, 38670961, 9575161, 9688277, 10864652]
UBE2D1 (Ubiquitin-conjugating enzyme E2 D1) acts on [this gene product] [ACSN, BioGRID, HINT, HPRD, SPIKE; PMID 12820959, 15340381, 15668399, 18298802, 18997815, 10066826, 14517261, 15001357, 17426036, 19240029, 23542176, 24743594, 27903893, 33961781, 8090726, 8576257, 9450543, 9575161, 16713569]
UBE2D2 (Ubiquitin-conjugating enzyme E2 D2) acts on [this gene product] [ACSN, HINT, Lit-BM-17; PMID 12820959, 15340381, 15668399, 18298802, 18997815, 19325566, 23695783, 24743594, 26216987, 27902311, 29643511, 30920720, 35025136, 36114200, 7724550, 9182527, 9990509]
UBE2D3 (Ubiquitin-conjugating enzyme E2 D3) acts on [this gene product] [ACSN, HINT, HPRD, SPIKE; PMID 12820959, 15340381, 15668399, 18298802, 18997815, 11486026, 23695783, 24743594, 31492752, 9990509, 16713569]
UBE2L6 (Ubiquitin/ISG15-conjugating enzyme E2 L6) acts on [this gene product] [ACSN, HINT, HPRD, Lit-BM-17, SPIKE; PMID 12820959, 15340381, 15668399, 18298802, 18997815, 10558980, 17433363, 9153201, 16713569]
UBE2E1 (Ubiquitin-conjugating enzyme E2 E1) acts on [this gene product] [ACSN, HINT, HPRD, Lit-BM-17, SPIKE; PMID 12820959, 15340381, 15668399, 18298802, 18997815, 8576257, 9153201, 16713569]
UBE2G1 (Ubiquitin-conjugating enzyme E2 G1) acts on [this gene product] [ACSN, HPRD, SPIKE; PMID 12820959, 15340381, 15668399, 18298802, 18997815, 10558980, 16713569]
UBE2G2 (Ubiquitin-conjugating enzyme E2 G2) acts on [this gene product] [ACSN, HPRD, SPIKE; PMID 12820959, 15340381, 15668399, 18298802, 18997815, 10558980, 16713569]
UBE2C (Ubiquitin-conjugating enzyme E2 C) acts on [this gene product] [ACSN; PMID 12820959, 15340381, 15668399, 18298802, 18997815]
UBE2I (SUMO-conjugating enzyme UBC9) activates [this gene product] [ACSN, Cui2007, Wang; PMID 12820959, 15340381, 15668399, 18298802, 18997815]
PRKACA (cAMP-dependent protein kinase catalytic subunit alpha) inhibits [this gene product] [BioGRID, HINT, PhosphoSite, SIGNOR, iPTMnet; PMID 28835500, 35368029, 26255772, 28559284]
BLK (Tyrosine-protein kinase Blk) acts on [this gene product] [HPRD, PhosphoPoint, SPIKE; PMID 10449731, 16713569]
MCM7 (DNA replication licensing factor MCM7) inhibits [this gene product] [HPRD, SPIKE, Wang; PMID 9852095, 16713569]
ABL1 (Tyrosine-protein kinase ABL1) inhibits [this gene product] [SIGNOR, iPTMnet; PMID 23581475]
ATM (Serine-protein kinase ATM) acts on [this gene product] [SPIKE; PMID 17525332]
BIRC6+RPS27A complex activates [this gene product] [SIGNOR; PMID 34199813]
BIRC6+UBA52 complex activates [this gene product] [SIGNOR; PMID 34199813]
BIRC6+UBB complex activates [this gene product] [SIGNOR; PMID 34199813]
BIRC6+UBC complex activates [this gene product] [SIGNOR; PMID 34199813]
RPS27A+UBE2A complex activates [this gene product] [SIGNOR; PMID 34199813]
RPS27A+UBE2B complex activates [this gene product] [SIGNOR; PMID 34199813]
RPS27A+UBE2C complex activates [this gene product] [SIGNOR; PMID 34199813]
RPS27A+UBE2D1 complex activates [this gene product] [SIGNOR; PMID 34199813]
RPS27A+UBE2D2 complex activates [this gene product] [SIGNOR; PMID 34199813]
RPS27A+UBE2D3 complex activates [this gene product] [SIGNOR; PMID 34199813]
RPS27A+UBE2D4 complex activates [this gene product] [SIGNOR; PMID 34199813]
RPS27A+UBE2E1 complex activates [this gene product] [SIGNOR; PMID 34199813]
RPS27A+UBE2E2 complex activates [this gene product] [SIGNOR; PMID 34199813]
RPS27A+UBE2E3 complex activates [this gene product] [SIGNOR; PMID 34199813]
RPS27A+UBE2G1 complex activates [this gene product] [SIGNOR; PMID 34199813]
RPS27A+UBE2G2 complex activates [this gene product] [SIGNOR; PMID 34199813]
RPS27A+UBE2H complex activates [this gene product] [SIGNOR; PMID 34199813]
RPS27A+UBE2I complex activates [this gene product] [SIGNOR; PMID 34199813]
RPS27A+UBE2J1 complex activates [this gene product] [SIGNOR; PMID 34199813]
RPS27A+UBE2J2 complex activates [this gene product] [SIGNOR; PMID 34199813]
RPS27A+UBE2K complex activates [this gene product] [SIGNOR; PMID 34199813]
RPS27A+UBE2L3 complex activates [this gene product] [SIGNOR; PMID 34199813]
RPS27A+UBE2L5 complex activates [this gene product] [SIGNOR; PMID 34199813]
RPS27A+UBE2L6 complex activates [this gene product] [SIGNOR; PMID 34199813]
RPS27A+UBE2M complex activates [this gene product] [SIGNOR; PMID 34199813]
RPS27A+UBE2N complex activates [this gene product] [SIGNOR; PMID 34199813]
RPS27A+UBE2NL complex activates [this gene product] [SIGNOR; PMID 34199813]
RPS27A+UBE2Q1 complex activates [this gene product] [SIGNOR; PMID 34199813]
RPS27A+UBE2Q2 complex activates [this gene product] [SIGNOR; PMID 34199813]
RPS27A+UBE2R2 complex activates [this gene product] [SIGNOR; PMID 34199813]
RPS27A+UBE2S complex activates [this gene product] [SIGNOR; PMID 34199813]
RPS27A+UBE2T complex activates [this gene product] [SIGNOR; PMID 34199813]
RPS27A+UBE2U complex activates [this gene product] [SIGNOR; PMID 34199813]
RPS27A+UBE2V1 complex activates [this gene product] [SIGNOR; PMID 34199813]
RPS27A+UBE2V2 complex activates [this gene product] [SIGNOR; PMID 34199813]
RPS27A+UBE2W complex activates [this gene product] [SIGNOR; PMID 34199813]
RPS27A+UBE2Z complex activates [this gene product] [SIGNOR; PMID 34199813]
UBA52+UBE2A complex activates [this gene product] [SIGNOR; PMID 34199813]
UBA52+UBE2B complex activates [this gene product] [SIGNOR; PMID 34199813]
UBA52+UBE2C complex activates [this gene product] [SIGNOR; PMID 34199813]
UBA52+UBE2D1 complex activates [this gene product] [SIGNOR; PMID 34199813]
UBA52+UBE2D2 complex activates [this gene product] [SIGNOR; PMID 34199813]
UBA52+UBE2D3 complex activates [this gene product] [SIGNOR; PMID 34199813]
UBA52+UBE2D4 complex activates [this gene product] [SIGNOR; PMID 34199813]
UBA52+UBE2E1 complex activates [this gene product] [SIGNOR; PMID 34199813]
UBA52+UBE2E2 complex activates [this gene product] [SIGNOR; PMID 34199813]
UBA52+UBE2E3 complex activates [this gene product] [SIGNOR; PMID 34199813]
UBA52+UBE2G1 complex activates [this gene product] [SIGNOR; PMID 34199813]
UBA52+UBE2G2 complex activates [this gene product] [SIGNOR; PMID 34199813]
UBA52+UBE2H complex activates [this gene product] [SIGNOR; PMID 34199813]
UBA52+UBE2I complex activates [this gene product] [SIGNOR; PMID 34199813]
UBA52+UBE2J1 complex activates [this gene product] [SIGNOR; PMID 34199813]
UBA52+UBE2J2 complex activates [this gene product] [SIGNOR; PMID 34199813]
UBA52+UBE2K complex activates [this gene product] [SIGNOR; PMID 34199813]
UBA52+UBE2L3 complex activates [this gene product] [SIGNOR; PMID 34199813]
UBA52+UBE2L5 complex activates [this gene product] [SIGNOR; PMID 34199813]
UBA52+UBE2L6 complex activates [this gene product] [SIGNOR; PMID 34199813]
UBA52+UBE2M complex activates [this gene product] [SIGNOR; PMID 34199813]
UBA52+UBE2N complex activates [this gene product] [SIGNOR; PMID 34199813]
UBA52+UBE2NL complex activates [this gene product] [SIGNOR; PMID 34199813]
UBA52+UBE2Q1 complex activates [this gene product] [SIGNOR; PMID 34199813]
UBA52+UBE2Q2 complex activates [this gene product] [SIGNOR; PMID 34199813]
UBA52+UBE2R2 complex activates [this gene product] [SIGNOR; PMID 34199813]
UBA52+UBE2S complex activates [this gene product] [SIGNOR; PMID 34199813]
UBA52+UBE2T complex activates [this gene product] [SIGNOR; PMID 34199813]
UBA52+UBE2U complex activates [this gene product] [SIGNOR; PMID 34199813]
UBA52+UBE2V1 complex activates [this gene product] [SIGNOR; PMID 34199813]
UBA52+UBE2V2 complex activates [this gene product] [SIGNOR; PMID 34199813]
UBA52+UBE2W complex activates [this gene product] [SIGNOR; PMID 34199813]
UBA52+UBE2Z complex activates [this gene product] [SIGNOR; PMID 34199813]
UBB+UBE2A complex activates [this gene product] [SIGNOR; PMID 34199813]
UBB+UBE2B complex activates [this gene product] [SIGNOR; PMID 34199813]
UBB+UBE2C complex activates [this gene product] [SIGNOR; PMID 34199813]
UBB+UBE2D1 complex activates [this gene product] [SIGNOR; PMID 34199813]
UBB+UBE2D2 complex activates [this gene product] [SIGNOR; PMID 34199813]
UBB+UBE2D3 complex activates [this gene product] [SIGNOR; PMID 34199813]
UBB+UBE2D4 complex activates [this gene product] [SIGNOR; PMID 34199813]
UBB+UBE2E1 complex activates [this gene product] [SIGNOR; PMID 34199813]
UBB+UBE2E2 complex activates [this gene product] [SIGNOR; PMID 34199813]
UBB+UBE2E3 complex activates [this gene product] [SIGNOR; PMID 34199813]
UBB+UBE2G1 complex activates [this gene product] [SIGNOR; PMID 34199813]
UBB+UBE2G2 complex activates [this gene product] [SIGNOR; PMID 34199813]
UBB+UBE2H complex activates [this gene product] [SIGNOR; PMID 34199813]
UBB+UBE2I complex activates [this gene product] [SIGNOR; PMID 34199813]
UBB+UBE2J1 complex activates [this gene product] [SIGNOR; PMID 34199813]
UBB+UBE2J2 complex activates [this gene product] [SIGNOR; PMID 34199813]
UBB+UBE2K complex activates [this gene product] [SIGNOR; PMID 34199813]
UBB+UBE2L3 complex activates [this gene product] [SIGNOR; PMID 34199813]
UBB+UBE2L5 complex activates [this gene product] [SIGNOR; PMID 34199813]
UBB+UBE2L6 complex activates [this gene product] [SIGNOR; PMID 34199813]
UBB+UBE2M complex activates [this gene product] [SIGNOR; PMID 34199813]
UBB+UBE2N complex activates [this gene product] [SIGNOR; PMID 34199813]
UBB+UBE2NL complex activates [this gene product] [SIGNOR; PMID 34199813]
UBB+UBE2Q1 complex activates [this gene product] [SIGNOR; PMID 34199813]
UBB+UBE2Q2 complex activates [this gene product] [SIGNOR; PMID 34199813]
UBB+UBE2R2 complex activates [this gene product] [SIGNOR; PMID 34199813]
UBB+UBE2S complex activates [this gene product] [SIGNOR; PMID 34199813]
UBB+UBE2T complex activates [this gene product] [SIGNOR; PMID 34199813]
UBB+UBE2U complex activates [this gene product] [SIGNOR; PMID 34199813]
UBB+UBE2V1 complex activates [this gene product] [SIGNOR; PMID 34199813]
UBB+UBE2V2 complex activates [this gene product] [SIGNOR; PMID 34199813]
UBB+UBE2W complex activates [this gene product] [SIGNOR; PMID 34199813]
UBB+UBE2Z complex activates [this gene product] [SIGNOR; PMID 34199813]
UBC+UBE2A complex activates [this gene product] [SIGNOR; PMID 34199813]
UBC+UBE2B complex activates [this gene product] [SIGNOR; PMID 34199813]
UBC+UBE2C complex activates [this gene product] [SIGNOR; PMID 34199813]
UBC+UBE2D1 complex activates [this gene product] [SIGNOR; PMID 34199813]
UBC+UBE2D2 complex activates [this gene product] [SIGNOR; PMID 34199813]
UBC+UBE2D3 complex activates [this gene product] [SIGNOR; PMID 34199813]
UBC+UBE2D4 complex activates [this gene product] [SIGNOR; PMID 34199813]
UBC+UBE2E1 complex activates [this gene product] [SIGNOR; PMID 34199813]
UBC+UBE2E2 complex activates [this gene product] [SIGNOR; PMID 34199813]
UBC+UBE2E3 complex activates [this gene product] [SIGNOR; PMID 34199813]
UBC+UBE2G1 complex activates [this gene product] [SIGNOR; PMID 34199813]
UBC+UBE2G2 complex activates [this gene product] [SIGNOR; PMID 34199813]
UBC+UBE2H complex activates [this gene product] [SIGNOR; PMID 34199813]
UBC+UBE2I complex activates [this gene product] [SIGNOR; PMID 34199813]
UBC+UBE2J1 complex activates [this gene product] [SIGNOR; PMID 34199813]
UBC+UBE2J2 complex activates [this gene product] [SIGNOR; PMID 34199813]
UBC+UBE2K complex activates [this gene product] [SIGNOR; PMID 34199813]
UBC+UBE2L3 complex activates [this gene product] [SIGNOR; PMID 34199813]
UBC+UBE2L5 complex activates [this gene product] [SIGNOR; PMID 34199813]
UBC+UBE2L6 complex activates [this gene product] [SIGNOR; PMID 34199813]
UBC+UBE2M complex activates [this gene product] [SIGNOR; PMID 34199813]
UBC+UBE2N complex activates [this gene product] [SIGNOR; PMID 34199813]
UBC+UBE2NL complex activates [this gene product] [SIGNOR; PMID 34199813]
UBC+UBE2Q1 complex activates [this gene product] [SIGNOR; PMID 34199813]
UBC+UBE2Q2 complex activates [this gene product] [SIGNOR; PMID 34199813]
UBC+UBE2R2 complex activates [this gene product] [SIGNOR; PMID 34199813]
UBC+UBE2S complex activates [this gene product] [SIGNOR; PMID 34199813]
UBC+UBE2T complex activates [this gene product] [SIGNOR; PMID 34199813]
UBC+UBE2U complex activates [this gene product] [SIGNOR; PMID 34199813]
UBC+UBE2V1 complex activates [this gene product] [SIGNOR; PMID 34199813]
UBC+UBE2V2 complex activates [this gene product] [SIGNOR; PMID 34199813]
UBC+UBE2W complex activates [this gene product] [SIGNOR; PMID 34199813]
UBC+UBE2Z complex activates [this gene product] [SIGNOR; PMID 34199813]
Signalling regulators without a cited paper, each activates [this gene product]: ARAF, SNX6 [Cui2007, Wang]
Signalling regulators without a cited paper, each inhibits [this gene product]: SNCA [Wang]
STAT6 (Signal transducer and activator of transcription 6) regulates transcription of [this gene product] [PAZAR; PMID 21828071]
hsa-miR-26a-5p targets the mRNA of [this gene product] [miRTarBase; PMID 33857357]
hsa-miR-302c-3p targets the mRNA of [this gene product] [miRTarBase; PMID 31949242]
Phosphorylation at Thr485 by PRKACA [PhosphoSite]
Phosphorylation at Thr508 by PRKACA [SIGNOR; PMID 26255772]
Phosphorylation at Tyr636 by ABL1 [PhosphoSite]
Phosphorylation at Tyr659 by ABL1 [SIGNOR; PMID 23581475]
Binding partners, no direction known: AR [BioGRID, CancerCellMap, Cui2007, DIP, HINT, HPRD, NetPath, Wang; PMID 16254014, 9891052, 27903893, 36109631]; BPY2B [HPRD, SPIKE; PMID 12207887, 16713569]; EAPP [HPRD, SPIKE; PMID 16713569]; ESR1 [BioGRID, DIP, HINT; PMID 16314411, 22865929, 9891052, 23542176, 31329371]; ESR2 [BioGRID, SPIKE; PMID 17962381, 25408199]; FZD2 [Cui2007, Wang]; GAB2 [Cui2007, Wang]; GTF2F1 [Cui2007, Wang]; JADE1 [HPRD, Lit-BM-17, SPIKE; PMID 16713569, 21900206, 24722188]; MCM6 [HINT, IntAct; PMID 29426014, 32545848, 21653829]; NRAS [Cui2007, Wang]; PEBP1 [Cui2007, Wang]; RARA [DIP, HINT, HPRD, Lit-BM-17, SPIKE; PMID 9891052, 33995501, 16713569]; SCAMP1 [HPRD, SPIKE; PMID 16713569]; SKI [Cui2007, Wang]; SMAD9 [HPRD, SPIKE; PMID 15231748, 16713569]; SMO [Cui2007, Wang]; STK36 [Cui2007, Wang]; TAT [HINT, HuRI, IntAct; PMID 25910212, 24722188, 31515488, 32296183]; UBC [BioGRID, DIP, HINT; PMID 23439649, 21532592, 28190767, 28924046, 9575161]; UBQLN1 [HINT, Lit-BM-17, Wang; PMID 10983987, 29426014, 35358511, 36827983]; UBQLN2 [HINT, HPRD, Lit-BM-17; PMID 10983987, 29426014, 36827983]; UCHL5 [HINT, Wang; PMID 24743594, 33961781]

Intercellular roles and location: intracellular, transmembrane
NetPath pathways: Androgen receptor (AR)

Target: UBE3A
Identifier: Q05086
Protein name: Ubiquitin-protein ligase E3A